microRNA: hsa-miR-921
Species: Homo sapiens
Database: DIANA-TarBase

Experimentally supported targets (23):
ACSL4 APP ATP5MC2 CEP350 GABARAPL2 GOLT1B HSP90AA1 HSP90AB1 INTS8 KIFC1 KLF13 NBAS NFAT5 PATL1 POGLUT3 PRKAR2A SEPTIN11 SERINC1 SMCHD1 SRRM2 TBC1D5 USO1 ZNF200
